Ehlers-Danlos Syndrome
Organism: Homo sapiens
Source: DisGeNet, disease

Members (72):
- ABCC6, ACTA2, ACVR1, ADAMTS2, AEBP1, ALDH18A1, ATP6V0A2, ATP6V1A, ATP7A, B3GALT6, B4GALT7, BGN, C1R, C1S, CBS, CHST14, COL11A1, COL11A2, COL12A1, COL1A1, COL1A2, COL2A1, COL3A1, COL5A1, COL5A2, COL6A1, COL6A2, COL6A3, COL9A1, COL9A2, COL9A3, COX7B, DCC, DSE, EFEMP2, ELN, FBLN5, FBN1, FBN2, FKBP14, FLCN, GGCX, GORAB, LOX, LTBP4, MED12, MYH11, MYLK, NOTCH1, PIEZO2
- PKD2, PLOD1, PLOD3, PRDM5, PYCR1, RIN2, ROBO3, SERPINA1, SKI, SLC2A10, SLC39A13, SMAD3, SMAD4, TGFB2, TGFB3, TGFBR1, TGFBR2, TNXB, TPSAB1, TSC1, TSC2, ZNF469